(Ala)1 (DAG)1 (Glc)2 (GlcNAc)1 (Gro)2 (*)1 (P)2
KEGG glycan G13186

Properties
Composition: (Ala)1 (DAG)1 (Glc)2 (GlcNAc)1 (Gro)2 (*)1 (P)2

Pathways
Teichoic acid biosynthesis (map00552)

References
Percy MG and Grundling A. Lipoteichoic acid synthesis and function in gram-positive bacteria. Annu Rev Microbiol 68:81-100 (2014) PMID:24819367
